Kctd12 (MGI:MGI:2145823)
GO-CAM causal activity model. Organism: Mus musculus.

Annotated activities:
- Kctd12 acts causally upstream of or within regulation of G protein-coupled receptor signaling pathway (occurs in CNS neuron (sensu Vertebrata); occurs in hippocampus) [PMID 20400944]
- Kctd12 has protein binding; input Gabbr1 [PMID 20400944]
- Kctd12 has protein-macromolecule adaptor activity [PMID 20400944]
Other statements:
- Kctd12 (located in postsynaptic membrane (part of hippocampus CA1; part of CNS neuron (sensu Vertebrata))) [PMID 20400944]
- Kctd12 (located in presynaptic membrane (part of CNS neuron (sensu Vertebrata); part of hippocampus CA1)) [PMID 20400944]
- Kctd12 (part of signaling receptor complex) [PMID 20400944]